Ortholog: nicotine dehydrogenase subunit B
KEGG ortholog K19819
Symbol: ndhB
EC: 1.5.99.4

## Reactions catalysed
- Nicotine + Acceptor + H2O <=> (S)-6-Hydroxynicotine + Reduced acceptor (R02860)
- (R)-Nicotine + Acceptor + H2O <=> (R)-6-Hydroxynicotine + Reduced acceptor (R07946)

## Pathways
- Nicotinate and nicotinamide metabolism (map00760)
- Metabolic pathways (map01100)
- Microbial metabolism in diverse environments (map01120)

## Modules
- Nicotine degradation, pyridine pathway, nicotine => 2,6-dihydroxypyridine/succinate semialdehyde (M00810)

## Functional classification
- Enzymes > 1. Oxidoreductases > 1.5  Acting on the CH-NH group of donors > 1.5.99  With unknown physiological acceptors > 1.5.99.4  nicotine 6-hydroxylase

## Cross-references
- GO: 0018535

## References
- Grether-Beck S et al. Structural analysis and molybdenum-dependent expression of the pAO1-encoded nicotine dehydrogenase genes of Arthrobacter nicotinovorans. Mol Microbiol 13:929-36 (1994) PMID:7815950
